Type: protein
Organism: Homo sapiens

Targets:
- [this protein] down-regulates the quantity of CTNND1 by dephosphorylation. PMID 21998202
- [this protein] down-regulates the activity of STAT3 by dephosphorylation at Tyr705. PMID 31900385

Regulator: PTPRM
Identifier: P28827
Protein name: Receptor-type tyrosine-protein phosphatase mu